Left side:
- (2E)-tetradecenedioyl-CoA [(2E)-tetradecenedioyl-CoA(5−)]: CHEBI:77039; formula C35H53N7O19P3S, charge -5; SMILES CC(C)(COP(=O)([O-])OP(=O)([O-])OC[C@H]1O[C@@H](n2cnc3c(N)ncnc32)[C@H](O)[C@@H]1OP(=O)([O-])[O-])[C@@H](O)C(=O)NCCC(=O)NCCSC(=O)/C=C/CCCCCCCCCCC(=O)[O-]
- H2O [water]: CHEBI:15377; formula H2O, charge 0; SMILES O
Right side:
- (3S)-hydroxytetradecanedioyl-CoA [(3S)-hydroxytetradecanedioyl-CoA(5−)]: CHEBI:77038; formula C35H55N7O20P3S, charge -5; SMILES CC(C)(COP(=O)([O-])OP(=O)([O-])OC[C@H]1O[C@@H](n2cnc3c(N)ncnc32)[C@H](O)[C@@H]1OP(=O)([O-])[O-])[C@@H](O)C(=O)NCCC(=O)NCCSC(=O)C[C@@H](O)CCCCCCCCCCC(=O)[O-]
Reaction SMILES (left to right): CC(C)(COP(=O)([O-])OP(=O)([O-])OC[C@H]1O[C@@H](N2C=NC3=C2N=CN=C3N)[C@H](O)[C@@H]1OP(=O)([O-])[O-])[C@@H](O)C(=O)NCCC(=O)NCCSC(=O)/C=C/CCCCCCCCCCC(=O)[O-].[H]O[H]>>CC(C)(COP(=O)([O-])OP(=O)([O-])OC[C@H]1O[C@@H](N2C=NC3=C2N=CN=C3N)[C@H](O)[C@@H]1OP(=O)([O-])[O-])[C@@H](O)C(=O)NCCC(=O)NCCSC(=O)C[C@@H](O)CCCCCCCCCCC(=O)[O-]
Status: approved, chemically balanced.

Enzymes curated in Swiss-Prot (1 proteins, 1 organisms):
- Mus musculus (Mouse): Ehhadh, Peroxisomal bifunctional enzyme (Q9DBM2; physiological direction left-to-right; experimental; PMID:17442273)

Literature: PMID:17442273

These participants make up RHEA:40207: (2E)-tetradecenedioyl-CoA + H2O = (3S)-hydroxytetradecanedioyl-CoA
Gene Ontology function: GO:0018812 3-hydroxyacyl-CoA dehydratase activity
Specific form of: a (3S)-3-hydroxyacyl-CoA = a (2E)-enoyl-CoA + H2O (RHEA:16105)
